An enzyme

Reaction
- ent-copalyl diphosphate = ent-cassa-12,15-diene + diphosphate

Reactions in KEGG
- ent-Copalyl diphosphate <=> ent-Cassa-12,15-diene + Diphosphate (R09119)

Substrates
- ent-copalyl diphosphate

Products
- ent-cassa-12,15-diene; diphosphate

Pathways
- Diterpenoid biosynthesis (map00904)
- Biosynthesis of secondary metabolites (map01110)

This enzyme is ent-cassa-12,15-diene synthase.
EC 4.2.3.28
Class: Lyases > Carbon-oxygen lyases > Acting on phosphates
Systematic name: ent-copalyl-diphosphate diphosphate-lyase (ent-cassa-12,15-diene-forming)
Also called: OsDTC1; OsKS7

Comment
- This class I diterpene cyclase produces ent-cassa-12,15-diene, a precursor of the rice phytoalexins (-)-phytocassanes A-E. Phytoalexins are diterpenoid secondary metabolites that are involved in the defense mechanism of the plant, and are produced in response to pathogen attack through the perception of elicitor signal molecules such as chitin oligosaccharide, or after exposure to UV irradiation.

Orthologs
- ent-cassa-12,15-diene synthase (KSL7, DTC1, K14036)

History
- EC 4.2.3.28 created 2008

References
- Cho EM et al. Molecular cloning and characterization of a cDNA encoding ent-cassa-12,15-diene synthase, a putative diterpenoid phytoalexin biosynthetic enzyme, from suspension-cultured rice cells treated with a chitin elicitor. Plant J 37:1-8 (2004) PMID:14675427
